octanoyl-[acyl-carrier protein] biosynthesis (mitochondria, yeast)

Organisms with evidence: Saccharomyces cerevisiae, Escherichia coli str. K-12 substr. MG1655, Homo sapiens, Mycobacterium tuberculosis H37Rv, Arabidopsis thaliana
Source: MetaCyc

Identifier: PWY-7388
Synonyms: octanoyl-ACP biosynthesis (mitochondria, yeast)
Pathway class: Fatty Acid Biosynthesis
Expected taxonomic range: Eukaryota

Reactions in order:
1. an acetyl-[acp] + a malonyl-[acp] + H+ => a soluble [acyl-carrier protein] + an acetoacetyl-[acp] + CO2 (EC 2.3.1.41, 2.3.1.179; 3-OXOACYL-ACP-SYNTH-BASE-RXN)
   enzyme: acetoacetyl-[acyl-carrier-protein] synthase [Saccharomyces cerevisiae], encoded by CEM1 (YER061C)
   enzyme: acetoacetyl-[acp] synthase [Escherichia coli], encoded by fabB (b2323); inhibited by iodoacetamide, thiolactomycin, cerulenin; located in cytosol
   enzyme: acetoacetyl-[acp] synthase [Escherichia coli], encoded by fabF (b1095); inhibited by cerulenin, thiolactomycin; located in cytosol
   enzyme: acetoacetyl-[acp] synthase [Homo sapiens], encoded by OXSM (Q9NWU1); located in cytosol, mitochondrion
2. an acetoacetyl-[acp] + NADPH + H+ => a (3R)-3-hydroxybutanoyl-[acp] + NADP+ (EC 1.1.1.100; RXN-9514)
   enzyme: acetoacetyl-[acp] reductase [Escherichia coli], encoded by fabG (b1093); inhibited by trans-5-O-caffeoyl-D-quinate, Ca2+, Mg2+, (-)-epigallocatechin-3-O-gallate; located in cytosol
   enzyme: acetoacyl-[acp] reductase [Mycobacterium tuberculosis], encoded by fas (P95029)
   enzyme: acetoacetyl-[acyl-carrier-protein]:NADPH+ oxidoreductase [Arabidopsis thaliana], encoded by AT1G24360 (At1g24360); located in chloroplast stroma
   enzyme: acetoacetyl-[acyl-carrier protein] reductase [Homo sapiens], encoded by CBR4 (Q8N4T8) + HSD17B8 (Q92506); located in mitochondrial lumen, mitochondrion
3. a (3R)-3-hydroxybutanoyl-[acp] => H2O + a (2E)-but-2-enoyl-[acp] (EC 4.2.1.59; 4.2.1.58-RXN)
   enzyme: (3R)-3-hydroxybutanoyl-[acyl-carrier protein] dehydratase [Escherichia coli], encoded by fabZ (b0180); located in cytosol
   enzyme: (3R)-3-hydroxybutanoyl-[acp] dehydratase [Homo sapiens], encoded by HTD2 (P86397); located in mitochondrion, nucleolus
   enzyme: (R)-3-hydroxybutanoyl-[acyl-carrier protein] hydro-lyase [Mycobacterium tuberculosis], encoded by fas (P95029)
4. a (2E)-but-2-enoyl-[acp] + NADPH + H+ => a butanoyl-[acp] + NADP+ (EC 1.3.1.104, 1.3.1.10, 1.3.1.39; RXN-9515)
   enzyme: (2E)-but-2-enoyl-[acp] reductase [Homo sapiens], encoded by MECR (CGI-63); located in mitochondrion, cytoplasm, nucleus
5. a butanoyl-[acp] + a malonyl-[acp] + H+ => a 3-oxohexanoyl-[acp] + CO2 + a soluble [acyl-carrier protein] (EC 2.3.1.179, 2.3.1.41; RXN-9516)
   enzyme: β-ketohexanoyl-[acp] synthase [Escherichia coli], encoded by fabB (b2323); located in cytosol
   enzyme: butyryl-[acp]:malonyl-[acyl-carrier protein] C-acyltransferase (decarboxylating) [Arabidopsis thaliana], encoded by KASI (At5g46290)
   enzyme: 3-oxo-hexanoyl-[acyl-carrier protein] synthase [Mycobacterium tuberculosis], encoded by fas (P95029)
6. a 3-oxohexanoyl-[acp] + NADPH + H+ => a (3R)-3-hydroxyhexanoyl-[acp] + NADP+ (EC 1.1.1.100; RXN-9518)
   enzyme: 3-oxotehexanoyl-[acyl-carrier protein] reductase [Homo sapiens], encoded by CBR4 (Q8N4T8) + HSD17B8 (Q92506); located in mitochondrial lumen, mitochondrion
   enzyme: (R)-3-hydroxyhexanoyl-[acp] reductase [Mycobacterium tuberculosis], encoded by fas (P95029)
   enzyme: (R)-3-hydroxyhexanoyl-[acyl-carrier-protein]:NADP+ oxidoreductase [Arabidopsis thaliana], encoded by AT1G24360 (At1g24360); located in chloroplast stroma
7. a (3R)-3-hydroxyhexanoyl-[acp] => a (2E)-hex-2-enoyl-[acp] + H2O (EC 4.2.1.59; RXN-9520)
   enzyme: (3R)-3-hydroxyhexanoyl-[acp] dehydratase [Homo sapiens], encoded by HTD2 (P86397); located in mitochondrion, nucleolus
   enzyme: (R)3-hydroxyhexanoyl-[acp]-[acyl-carrier protein]hydro-lyase (trans-hex-2-enoyl-[acyl-carrier-protein]-forming), gene not recorded (protein 3-hydroxyacyl-ACP dehydrase monomer)
   enzyme: (3R)-3-hydroxyhexanoyl-[acyl-carrier protein] dehydratase [Escherichia coli], encoded by fabZ (b0180); located in cytosol
   enzyme: (R)-3-hydroxyhexanoyl-[acp] dehydratase [Mycobacterium tuberculosis], encoded by fas (P95029)
8. a (2E)-hex-2-enoyl-[acp] + NADPH + H+ => a hexanoyl-[acp] + NADP+ (EC 1.3.1.104, 1.3.1.10, 1.3.1.39; RXN-9521)
   enzyme: (2E)-hex-2-enoyl-[acp] reductase [Homo sapiens], encoded by MECR (CGI-63); located in mitochondrion, cytoplasm, nucleus
9. a hexanoyl-[acp] + a malonyl-[acp] + H+ => a 3-oxooctanoyl-[acp] + CO2 + a soluble [acyl-carrier protein] (EC 2.3.1.179, 2.3.1.41; RXN-9523)
   enzyme: hexanoyl-[acp]:malonyl-[acyl-carrier protein] C-acyltransferase (decarboxylating) [Arabidopsis thaliana], encoded by KASI (At5g46290)
   enzyme: β-ketooctanoyl-[acp] synthase [Escherichia coli], encoded by fabB (b2323); located in cytosol
   enzyme: 3-oxo-octanoyl-[acyl-carrier protein] synthase [Mycobacterium tuberculosis], encoded by fas (P95029)
10. a 3-oxooctanoyl-[acp] + NADPH + H+ => a (3R)-3-hydroxyoctanoyl-[acp] + NADP+ (EC 1.1.1.100; RXN-9524)
   enzyme: (R)-3-hydroxyoctanoyl-[acp] reductase [Mycobacterium tuberculosis], encoded by fas (P95029)
   enzyme: (R)-3-hydroxyoctanoyl-[acyl-carrier-protein]:NADP+ oxidoreductase [Arabidopsis thaliana], encoded by AT1G24360 (At1g24360); located in chloroplast stroma
   enzyme: 3-oxooctanoyl-[acyl-carrier protein] reductase [Homo sapiens], encoded by CBR4 (Q8N4T8) + HSD17B8 (Q92506); located in mitochondrial lumen, mitochondrion
11. a (3R)-3-hydroxyoctanoyl-[acp] => a (2E)-oct-2-enoyl-[acp] + H2O (EC 4.2.1.59; 4.2.1.59-RXN)
   enzyme: (3R)-3-hydroxyoctanoyl-[acyl-carrier protein] dehydratase [Escherichia coli], encoded by fabZ (b0180); located in cytosol
   enzyme: (3R)-3-hydroxyoctanoyl-[acp] dehydratase [Homo sapiens], encoded by HTD2 (P86397); located in mitochondrion, nucleolus
   enzyme: 3-hydroxyoctanoyl-[acp] dehydratase [Mycobacterium tuberculosis], encoded by fas (P95029)
   enzyme: (R)3-hydroxyoctanoyl-[acp]-[acyl-carrier protein]hydro-lyase (trans-oct-2-enoyl-[acyl-carrier-protein]-forming), gene not recorded (protein 3-hydroxyacyl-ACP dehydrase monomer)
12. a (2E)-oct-2-enoyl-[acp] + NADPH + H+ => an octanoyl-[acp] + NADP+ (EC 1.3.1.104, 1.3.1.10, 1.3.1.39; RXN-9526)
   enzyme: (2E)-oct-2-enoyl-[acp] reductase [Homo sapiens], encoded by MECR (CGI-63); located in mitochondrion, cytoplasm, nucleus

Genes (13): CEM1, fabB, fabF, OXSM, fabG, fas, AT1G24360, CBR4, HSD17B8, fabZ, HTD2, MECR, KASI
